Organism: Homo sapiens
Source: Raredon 2019

Ligand -> receptor pairs (+ joins subunits):
- PDGFB -> PDGFRB
- PDGFC -> KDR
- PDGFD -> PDGFRB

Ligand-side genes: PDGFB (Platelet-derived growth factor subunit B); PDGFC (Platelet-derived growth factor C); PDGFD (Platelet-derived growth factor D)
Receptor genes: KDR (Vascular endothelial growth factor receptor 2); PDGFRB (Platelet-derived growth factor receptor beta)

Signalling family: PDGF